MNXR123825: RXNQT-4314.c

Reaction: (Z)-1-(L-cystein-S-yl)-N-hydroxy-omega-(methylsulfanyl)pentan-1-imine + NADP(+) + 2 H2O = H(+) + (E)-5-(methylsulfanyl)pentanal oxime + O2 + L-cysteine + NADPH
Mass and charge balanced.

The same reaction in each source database:
- MetaCyc RXNQT-4314: H+ + (E)-5-(methylsulfanyl)pentanal oxime + NADPH + dioxygen + L-cysteine => (Z)-1-(L-cystein-S-yl)-N-hydroxy-omega-(methylsulfanyl)pentan-1-imine + NADP+ + 2 H2O
- ModelSEED rxn27036 (RXNQT-4314.c): NADPH + O2 + H+ + L-Cysteine + 5-Methylthiopentanaldoxime = 2 H2O + NADP + S-5-methylthiopentylhydroximoyl-L-cysteine
